Pathway: pentose and glucuronate interconversion
Organism: Enterobacter sp. (strain 638)

Class: Carbohydrate metabolism

Member: Altronate oxidoreductase, gene uxaB (Ent638_2013), UniProt A4WAF9, EC 1.1.1.58
  D-altronate + NAD(+) = keto-D-tagaturonate + NADH + H(+) [RHEA:17813]
  Evidence for the pathway: by sequence model
Member: Mannonate dehydratase, gene uxuA (Ent638_2767), UniProt A4WCK2, EC 4.2.1.8
  D-mannonate = 2-dehydro-3-deoxy-D-gluconate + H2O [RHEA:20097]
  Cofactors: Fe(2+), Mn(2+)
  Evidence for the pathway: by sequence model
